4-methylcatechol degradation (ortho cleavage)

Source: MetaCyc pathway diagram

Processes:
1. 4-methylcatechol + O2 => 3-methyl-cis,cis-muconate + 2 H+
   catalysed by: SalD
2. H+ + 3-methyl-cis,cis-muconate => 4-methylmuconolactone
   catalysed by: SalC
3. 4-methylmuconolactone => 3-methylmuconolactone
   catalysed by: MmlI
4. 3-methylmuconolactone => 4-methyl-3-oxoadipate-enol-lactone
   catalysed by: MmlJ
5. H2O + 4-methyl-3-oxoadipate-enol-lactone => H+ + 4-methyl-3-oxoadipate
6. succinyl-CoA + 4-methyl-3-oxoadipate => succinate + 4-methyl-3-oxoadipyl-CoA
7. 4-methyl-3-oxoadipyl-CoA + coenzyme A => (2S)-methylsuccinyl-CoA + acetyl-CoA

Identifier: PWY-6185
